Curated chemical-gene interactions, Comparative Toxicogenomics Database
Organism: Mus musculus

Interactions in context:
- [the compound results in decreased activity of FECH protein] which results in increased abundance of Iron (PMID 15078340)

Compound: Porphobilinogen (MeSH D011162)
